The Putative Holin-2 (PH-2) Family (TC 9.B.154)

Transporter Classification Database family. Class 9: Incompletely Characterized Transport Systems; subclass 9.B: Putative transport proteins.

As of early 2016, functional data is not currently available for members of the PH-2 family. However, the PH-2 family is large with members from a wide variety of bacteria. These proteins are of 130 - 210 aas and may have 1 or 2 TMSs.